Insulin signalling pathway: insulin binds to the insulin receptor leading to its autophosphorylation and recruitment of adaptor molecules such as insulin receptor substrates (IRS 1–6) to engage multiple downstream signalling pathways
Insulin Resistance and Skin Diseases. Maddalena Napolitano, et al. ScientificWorldJournal. 2015;2015:479354. PMC4419263, F1

Insulin signalling pathway: insulin binds to the insulin receptor leading to its autophosphorylation and recruitment of adaptor molecules such as insulin receptor substrates (IRS 1–6) to engage multiple downstream signalling pathways. IRS activation can be also triggered by IGF-1 signalling. Phosphoinositide 3-kinase (PI3-K)/Akt, mammalian target of rapamycin (mTOR), and the Ras/mitogen-activated protein kinase (MAPK) pathways represent the major cellular signalling pathways activated. Particularly, AKT controls the assembly of glucose transporter- (GLUT-) 4 at the cell membrane and thus controls glucose influx into the cell. mTOR complex 1 (mTORC1) activates the kinase S6K1, which phosphorylates and inhibits IRS and thus reduces AKT-GLUT-dependent glucose uptake, the principal mechanism of peripheral insulin resistance. AKT phosphorylation pathway inhibits FOXO-1 mediated gene expression by its extrusion from the nucleus to the cytoplasm, preventing FOXO-1 mediated repression of androgen receptors. GSK-3 = glycogen synthase kinase 3 and FOXO-1 = forkhead box protein O-1.
